Target: C2CD5
Organism: Homo sapiens
Identifier: Q86YS7
Protein name: C2 domain-containing protein 5

Regulation collected from pathway and interaction resources:
1. AKT2 (RAC-beta serine/threonine-protein kinase) activates C2CD5 [PhosphoSite, RLIMS-P, Reactome, SIGNOR, Sparser, iPTMnet; PMID 21907143]
2. AR (Androgen receptor) regulates transcription of C2CD5 [HTRIdb; PMID 20610535]
3. Phosphorylation at Ser197 by AKT2 [PhosphoSite, RLIMS-P, Reactome, SIGNOR, Sparser; PMID 21907143]
4. Binding partners, no direction known: FIBP [HINT, IntAct; PMID 17353931, 33961781]

Intercellular roles and location: intracellular, plasma membrane